Phenylethanolamine N-methyltransferase (EC 2.1.1.28): catalytic mechanism

Phenylethanolamine N-methyltransferase (PNMT) is an enzyme that catalyses the synthesis of epinephrine from norepinephrine (NE) utilizing the cofactor S-adenosyl-L-methionine (AdoMet) as a methyl donor. Epinephrine is a naturally occurring hormone that increases cardiac output and raises glucose levels in the blood.
Reference protein: Phenylethanolamine N-methyltransferase, PNMT (P11086) of Homo sapiens (Human)
Reaction: (R)-noradrenaline(1+) (CHEBI:72587) + S-adenosyl-L-methionine zwitterion (CHEBI:59789) => hydron (CHEBI:15378) + (R)-adrenaline(1+) (CHEBI:71406) + S-adenosyl-L-homocysteine zwitterion (CHEBI:57856)

Mechanism proposal 1 (rating 3 of 3): Phenyl ethanolamine N-methyltransferase catalyses the synthesis of epinephrine. This reaction has three major steps: The first step is the deprotonation of protonation of protonated norepinephrine, the second and the rate limiting step is the methyl transferring step and the last step is the deprotonation of the methylated norepinephrine.
Step 1. The amine of Noradrenaline is deprotonated by Glu185 via a bridging water.
Step 2. SN2 nucleophilic attack from the amine to AdoHcyn. This causes transfer of methyl group from AdoHcyn to NE.
Step 3. Glu219 deprotonates the amine of AdoHcy via a bridging water.
Chemical components: overall reactant used, rate-determining step, proton transfer, bimolecular nucleophilic substitution
References: QM/MM studies on the catalytic mechanism of phenylethanolamine N-methyltransferase. (PMID:22326747); Transition-State Analogues of Phenylethanolamine N-Methyltransferase. (PMID:32702980)

Catalytic residues:
- Glu219 (Glu219 in PDB 1hnn chain A, CATH 3.40.50.150): proton acceptor
- Glu185 (Glu185 in PDB 1hnn chain A, CATH 3.40.50.150): proton acceptor
